MNXR167063: 2-hydroxyisoflavanone synthase

Reaction: reduced [NADPH--hemoprotein reductase] + O2 + (2S)-naringenin = oxidized [NADPH--hemoprotein reductase] + (2R,3S)-2,4',5,7-tetrahydroxyisoflavanone + H2O
Not balanced or not checked.
EC numbers: 1.14.14.87 (2-hydroxyisoflavanone synthase)

The same reaction in each source database:
- Rhea 35487: (2S)-naringenin + reduced [NADPH--hemoprotein reductase] + O2 = 2-hydroxy-2,3-dihydrogenistein + oxidized [NADPH--hemoprotein reductase] + H2O + H(+)
